phosphatidylinositol-4-phosphate 5-kinase-like protein 1
KEGG ortholog K13712
Symbol: PIP5KL1
EC: 2.7.1.68

[Reactions catalysed]
  ATP + 1-Phosphatidyl-1D-myo-inositol 4-phosphate <=> ADP + 1-Phosphatidyl-D-myo-inositol 4,5-bisphosphate (R03469)

[Pathways]
  Inositol phosphate metabolism (map00562)
  Metabolic pathways (map01100)
  Endocytosis (map04144)

[Modules]
  Inositol phosphate metabolism, PI=> PIP2 => Ins(1,4,5)P3 => Ins(1,3,4,5)P4 (M00130)

[Functional classification]
  Enzymes > 2. Transferases > 2.7  Transferring phosphorus-containing groups > 2.7.1  Phosphotransferases with an alcohol group as acceptor > 2.7.1.68  1-phosphatidylinositol-4-phosphate 5-kinase

[Genes in model organisms]
  Homo sapiens (human): PIP5KL1
  Mus musculus (house mouse): Pip5kl1
  Rattus norvegicus (rat): Pip5kl1
  Danio rerio (zebrafish): pip5kl1

[Cross-references]
  GO: 0016308

[References]
  Chang JD et al. Identification and characterization of a phosphoinositide phosphate kinase homolog. J Biol Chem 279:11672-9 (2004) doi:10.1074/jbc.M309721200
